Organism: Mus musculus

Receptors in cell-cell communication lists:
- Clec1b (C-type lectin domain family 1 member B): listed by ConnectomeDB2025, LIANA mouse consensus; PMID 25458834, 29853539
- Cd177 (CD177 antigen): listed by ConnectomeDB2025; inferred from the human pair; PMID 34879110

Ligand: Pdpn
Protein name: Podoplanin